Pathway figure: Action of pentavalent antimonials in Leishmania
Paper: Progress in antileishmanial drugs: Mechanisms, challenges, and prospects. Haoran Zhang, et al. PLoS Negl Trop Dis. 2025 Jan;19(1). PMC11698350, F1

Caption: Upon administration, pentavalent antimony (Sb(V)) is bioreduced to trivalent antimony (Sb(III)) within Leishmania parasites, leading to 2 primary pathways of action. Sb(III) inhibits trypanothione reductase (TryR), disrupting the parasite’s redox balance and increasing oxidative stress. Concurrently, Sb(III) affects DNA topoisomerase I activity, impairing DNA supercoiling essential for replication and transcription. Additionally, Sb(V) shows intrinsic antileishmanial activity independent of its reduction to Sb(III), further complicating the parasite’s survival. Trypanothione peroxidase (TryP) participates in detoxifying reactive oxygen species (ROS), and the inhibition of TryR enhances ROS generation, leading to further damage to parasite macromolecules, including DNA and proteins, disrupting homeostasis and contributing to parasite death
